Caption: Phosphatidylcholine (PC) containing an sn-2 unsaturated fatty acid can be oxidized by H2O2 (+Fe2+) to PC hydroperoxide (PCOOH). To restore the normal state, the hydroperoxide can be reduced by the phospholipid hydroperoxide GSH peroxidase (PHGPx) activity of Prdx6 to the PC alcohol that is then reduced to the sulfhydryl. An alternative pathway for removal of PCOOH is hydrolysis at the sn-2 position mediated by Prdx6 PLA2 activity to generate lysoPC plus fatty acyl hydroperoxide; lysoPC can be reacylated with an acyl CoA substrate by the LPCAT activity of Prdx6 to regenerate the reduced phospholipid. Enzymes responsible for reduction of the PC alcohol (PCOH) and fatty acid hydroperoxide (FAOOH) that result from these reactions are not shown. Modified from Ref. [] and reprinted with permission.
Paper: Peroxiredoxin 6 in the repair of peroxidized cell membranes and cell signaling. Aron B. Fisher. Arch Biochem Biophys. ;617:68-83. PMC5810417, F6
Pathway figure: Peroxiredoxin 6 in the repair of peroxidized cell membranes and cell signaling
